Organism: Pseudomonas aeruginosa PAO1
General function: Involved in ATP binding
Specific function: 2 ATP + L-glutamine + HCO(3)(-) + H(2)O = 2 ADP + phosphate + L-glutamate + carbamoyl phosphate

## Metabolites
Adenosine triphosphate; ADP; Carbamoylphosphate; Carbonic acid; Hydrogen carbonate; Hydrogen ion; Inorganic phosphate; L-Glutamate; L-Glutamine; Phosphate; Water

## Gene Ontology
Function: adenyl nucleotide binding; adenyl ribonucleotide binding; ATP binding; binding; carbamoyl-phosphate synthase activity; catalytic activity; ligase activity; ligase activity, forming carbon-nitrogen bonds; nucleoside binding; purine nucleoside binding
Process: metabolic process; nitrogen compound metabolic process

Protein: Carbamoyl-phosphate synthase large chain (carB, PA4756); also called Carbamoyl-phosphate synthetase ammonia chain